MNXR133759: reaction in the MetaNetX namespace

Reaction: 2 GDP + 2 glutamate + Cob(II)yrinate diamide + 2 phosphate = 2 GTP + 2 L-glutamine + cob(III)yrinic acid + 2 H2O
Not balanced or not checked.
EC numbers: 6.3.1

The same reaction in each source database:
- SABIO-RK 8227: 2 H2O + 2 GTP + 2 Glutamine + Cobyrinate = 2 Phosphate + 2 GDP + 2 Glutamate + Cobyrinate a,c-diamide
